MNXR204767: reaction in the MetaNetX namespace

Reaction: NADH + acetyl-CoA + 7-Hexadecenoyl-CoA + H2O2 = (9Z)-octadecenoyl-CoA + 3 H(+) + CoA + O2 + NAD(+) + H2O
Mass and charge balanced.
Compounds:
- NADH (MNXM10; chebi:57945), C21H27N7O14P2, charge -2, SMILES NC(=O)C1=CN([C@@H]2O[C@H](COP(=O)([O-])OP(=O)([O-])OC[C@H]3O[C@@H](N4C=NC5=C4N=CN=C5N)[C@H](O)[C@@H]3O)[C@@H](O)[C@H]2O)C=CC1
- acetyl-CoA (MNXM1104266; chebi:57288), C23H34N7O17P3S, charge -4, SMILES CC(=O)SCCNC(=O)CCNC(=O)[C@H](O)C(C)(C)COP(=O)([O-])OP(=O)([O-])OC[C@H]1O[C@@H](N2C=NC3=C2N=CN=C3N)[C@H](O)[C@@H]1OP(=O)([O-])[O-]
- 7-Hexadecenoyl-CoA (MNXM1554354; hmdb:HMDB0301257), C37H64N7O17P3S, charge 0, SMILES CCCCCCCCC=CCCCCCC(=O)SCCNC(=O)CCNC(=O)C(O)C(C)(C)COP(=O)(O)OP(=O)(O)OCC1OC(N2C=NC3=C(N)N=CN=C32)C(O)C1OP(=O)(O)O
- H2O2 (MNXM732620; chebi:16240), H2O2, charge 0, SMILES [H]OO[H]
- (9Z)-octadecenoyl-CoA (MNXM1364155; chebi:57387), C39H64N7O17P3S, charge -4, SMILES CCCCCCCC/C=C\CCCCCCCC(=O)SCCNC(=O)CCNC(=O)[C@H](O)C(C)(C)COP(=O)([O-])OP(=O)([O-])OC[C@H]1O[C@@H](N2C=NC3=C2N=CN=C3N)[C@H](O)[C@@H]1OP(=O)([O-])[O-]
- H(+) (MNXM1; mnx:PROTON), H, charge 1, SMILES [H+]
- CoA (MNXM727276; chebi:57287), C21H32N7O16P3S, charge -4, SMILES CC(C)(COP(=O)([O-])OP(=O)([O-])OC[C@H]1O[C@@H](N2C=NC3=C2N=CN=C3N)[C@H](O)[C@@H]1OP(=O)([O-])[O-])[C@@H](O)C(=O)NCCC(=O)NCCS
- O2 (MNXM735438; chebi:15379), O2, charge 0, SMILES O=O
- NAD(+) (MNXM8; chebi:57540), C21H26N7O14P2, charge -1, SMILES NC(=O)C1=CC=C[N+]([C@@H]2O[C@H](COP(=O)([O-])OP(=O)([O-])OC[C@H]3O[C@@H](N4C=NC5=C4N=CN=C5N)[C@H](O)[C@@H]3O)[C@@H](O)[C@H]2O)=C1
- H2O (WATER; mnx:WATER), H2O, charge 0, SMILES [H]O[H]

The same reaction in each source database:
- VMH FAOXC181C161x: Nicotinamide adenine dinucleotide + Coenzyme A + O2 + Water + 9-octadecenoylcoa => h + Nicotinamide adenine dinucleotide - reduced + Acetyl-CoA + Hydrogen peroxide + 7-hexadecenoylcoa
